Relations of Homo sapiens KCNK1 in HumanCyc, through Pathway Commons
Pathway Commons derived these pairs by rule from the database's reactions. Any PMIDs belong to those reactions, and may not test the pair.

KCNK1 catalyses a step that follows the step catalysed by SLC24A1.
KCNK1 catalyses a step that precedes the step catalysed by SLC24A1.
KCNK1 controls transport of the chemical potassium(1+) [PMID 9023774, 9230439, 9452476, 9831708, 10025409, 10219239 and 51 more].